Type: protein
Organism: Homo sapiens

Curated causal relations that act on it:
1. MYC (Myc proto-oncogene protein) represses the expression of [this protein] by transcriptional regulation (indirect).
  Evidence (PMID 22615405; Homo sapiens): MYC not only inhibited POX/[this protein], but also markedly increased the enzymes of proline biosynthesis from glutamine, including P5C synthase and P5C reductase 1.

Regulated entity: PRODH
Identifier: O43272
Protein name: Proline dehydrogenase 1, mitochondrial